Ligand: F11R
Organism: Homo sapiens
Protein name: Junctional adhesion molecule A

Receptors in cell-cell communication lists:
- JAM2 (Junctional adhesion molecule B): listed by Baccin 2019 (via LIANA), CellCall (via LIANA), CellChatDB (via LIANA), ConnectomeDB2025, ICELLNET v2, NicheNet v1, NicheNet v2, connectomeDB2020; Cell adhesion; plasma membrane ligand; inferred from the human pair; PMID 25119047
- F11R (Junctional adhesion molecule A): listed by CellChatDB v2, ICELLNET v2, NicheNet v1, NicheNet v2; JAM signalling; cell-cell contact; KEGG: hsa04514; Cell adhesion; PMID 35922511
- ITGAL+ITGB2: listed by CellChatDB (via LIANA), CellChatDB v2, Cellinker (via LIANA), LIANA consensus; JAM signalling; cell-cell contact; PMID 11812992
- JAM3 (Junctional adhesion molecule C): listed by CellCall (via LIANA), CellChatDB (via LIANA), NicheNet v1, NicheNet v2
- ITGAL (Integrin alpha-L): listed by ConnectomeDB2025, NicheNet v1, NicheNet v2; PMID 11812992, 15528364
- ITGB2 (Integrin beta-2): listed by ConnectomeDB2025, NicheNet v1, NicheNet v2; PMID 11812992, 15528364
- ITGB2+ITGAL: listed by CellPhoneDB v5, ICELLNET v2; Adhesion by Prothrombin; ligand-receptor; Cell adhesion; PMID 11812992, 15528364
- ULBP3 (UL16-binding protein 3): listed by Cellinker (via LIANA), NicheNet v2
- CGN (Cingulin): listed by Baccin 2019 (via LIANA); most lists have ligand and receptor the other way round
- F2RL2 (Proteinase-activated receptor 3): listed by NicheNet v1; predicted
- PTPRB (Receptor-type tyrosine-protein phosphatase beta): listed by NicheNet v1; predicted
- ROBO3 (Roundabout homolog 3): listed by NicheNet v2
- TGFBR1 (TGF-beta receptor type-1): listed by NicheNet v1; predicted
- TGFBR2 (TGF-beta receptor type-2): listed by NicheNet v1; predicted